Pathway: salicylate degradation
Organism: Pseudomonas fluorescens

Class: Aromatic compound metabolism

Member: 2-hydroxymuconate tautomerase, gene nahJ, UniProt Q8KRR5, EC 5.3.2.6
  (2Z,4E)-2-hydroxyhexa-2,4-dienedioate = (3E)-2-oxohex-3-enedioate [RHEA:33431]
